OR2A5 (Homo sapiens): relations recorded in Comparative Toxicogenomics Database
Pathway Commons computed the links between genes from records about chemicals. Many just mean that two genes share a chemical or a treatment in the cited papers.

OR2A5 is affected by CGP 52608 [PMID 28238834]; atrazine [PMID 22378314]; benzo[a]pyrene [PMID 27901495].
OR2A5 is in a complex with RORA.